EC 2.3.3.8: ATP citrate synthase (BRENDA) (part 4 of 4)
Reaction: ADP + phosphate + acetyl-CoA + oxaloacetate = ATP + citrate + CoA

Li, H.; Sartorelli, V. ATP citrate lyase a new player linking skeletal muscle metabolism and epigenetics (2018), Trends Endocrinol. Metab., 29, 202-204 .
Organisms: Homo sapiens
Protein: ACLY (P53396)
Natural substrates and products: ATP + citrate + CoA -> ADP + phosphate + acetyl-CoA + oxaloacetate (acetyl-coenzyme A (acetyl-CoA) generated by ATP citrate lyase (ACL) is utilized to acetylate histone H3 at MyoD regulatory regions, resulting in increased MyoD expression and improved muscle regeneration after injury)
Substrates and products: ATP + citrate + CoA -> ADP + phosphate + acetyl-CoA + oxaloacetate
Function: metabolism (acetyl-coenzyme A (acetyl-CoA) generated by ATP citrate lyase (ACL) is utilized to acetylate histone H3 at MyoD regulatory regions, resulting in increased MyoD expression and improved muscle regeneration after injury)
Names used: ACL; ATP citrate lyase

Granchi, C. Discovery of allosteric inhibition of human ATP-citrate lyase (2019), Trends Pharmacol. Sci., 40, 364-366 .
Organisms: Homo sapiens
Protein: ACLY (P53396)
Natural substrates and products: ATP + citrate + CoA -> ADP + phosphate + acetyl-CoA + oxaloacetate (the enzyme links glycolysis to lipid metabolism)
Substrates and products: ATP + citrate + CoA -> ADP + phosphate + acetyl-CoA + oxaloacetate
Inhibitors (-): methyl 3-chloro-5-(N-(4,6-difluoro-[1,1'-biphenyl]-3-yl)sulfamoyl)-4-hydroxybenzoate (i.e. NDI-091143, allosteric inhibition)
Subunits: homotetramer
Crystal structure: full structure of human ACLY homotetramer in ternary complex with the inhibitor and ADP with an overall resolution of 3.67 A
Names used: ACLY; ATP-citrate lyase

Jezierska, S.; Claus, S.; Van Bogaert, I.N.A. Identification and importance of mitochondrial citrate carriers and ATP citrate lyase for glycolipid production in Starmerella bombicola (2020), Appl. Microbiol. Biotechnol., 104, 6235-6248.
Organisms: Starmerella bombicola, Starmerella bombicola ATCC 22214
Natural substrates and products: ADP + phosphate + acetyl-CoA + oxaloacetate -> ATP + citrate + CoA [Starmerella bombicola, Starmerella bombicola ATCC 22214]
Names used: ACL [Starmerella bombicola]; ACL1 (subunit) [Starmerella bombicola]; ACL2 (subunit) [Starmerella bombicola]; ATP citrate lyase [Starmerella bombicola]

Rekena, A.; Pals, K.; Gavrilovic, S.; Lahtvee, P.J. The role of ATP citrate lyase, phosphoketolase, and malic enzyme in oleaginous Rhodotorula toruloides (2025), Appl. Microbiol. Biotechnol., 109, 77.
Organisms: Rhodotorula toruloides, Rhodotorula toruloides IFO0880
Natural substrates and products: ADP + phosphate + acetyl-CoA + oxaloacetate -> ATP + citrate + CoA [Rhodotorula toruloides, Rhodotorula toruloides IFO0880]
Function: malfunction (upon a knockout of the enzyme gene, lipid content in Rhodotorula toruloides IFO0880 decreases from 50 to 9% of its dry cell weight in glucose medium and causes severe growth defects (reduced specific growth rate, changes in cell morphology)) [Rhodotorula toruloides]; physiological function (the enzyme is crucial for the fatty acid synthesis and growth in Rhodotorula toruloides IFO0880) [Rhodotorula toruloides]
Names used: ACL [Rhodotorula toruloides]

Li, R.; Meng, M.; Chen, Y.; Pan, T.; Li, Y.; Deng, Y.; Zhang, R.; Tian, R.; Xu, W.; Zheng, X.; Gong, F.; Liu, J.; Tang, H.; Ding, X.; Tang, Y.; Annane, D.; Chen, E.; Qu, H.; Li, L. ATP-citrate lyase controls endothelial gluco-lipogenic metabolism and vascular inflammation in sepsis-associated organ injury (2023), Cell Death Dis., 14, 401.
Organisms: Homo sapiens, Mus musculus
Protein: ACLY (P53396) [Homo sapiens]; Acly (Q91V92) [Mus musculus]
Natural substrates and products: ADP + phosphate + acetyl-CoA + oxaloacetate -> ATP + citrate + CoA [Homo sapiens, Mus musculus]
Inhibitors (-): BMS-303141 (specific inhibitor) [Homo sapiens, Mus musculus]
Function: malfunction (enzyme inhibition rewires endothelial cell gluco-lipogenic metabolism in response to lipopolysaccharide) [Mus musculus]; physiological function (the enzyme promotes endothelial cell gluco-lipogenic metabolism and proinflammatory response through acetylation-mediated c-Myc transcription. The enzyme participates in promoting inflammatory response and multiple organ injury in sepsis) [Homo sapiens, Mus musculus]
Expression: up-regulated (levels of phosphorylated enzyme are increased in the lung, kidney, and liver from septic mice, which are inhibited by BMS-303141 administration) [Homo sapiens, Mus musculus]
Source tissue: blood plasma [Homo sapiens]; HUVEC cell [Homo sapiens]; kidney [Mus musculus]; liver [Mus musculus]; lung [Mus musculus]; umbilical vein endothelial cell [Homo sapiens]
Post-translational modification: phosphoprotein (phosphorylated at serine 455) [Homo sapiens, Mus musculus]
Subunits: x * 130000, SDS-PAGE [Homo sapiens, Mus musculus]
Names used: ACLY [Homo sapiens, Mus musculus]; ATP-citrate lyase [Homo sapiens, Mus musculus]

Li, S.J.; Wang, W.L.; Ma, Y.C.; Liu, S.C.; Grierson, D.; Yin, X.R.; Chen, K.S. Citrus CitERF6 contributes to citric acid degradation via upregulation of CitAclalpha1, encoding ATP-citrate lyase subunit alpha (2020), J. Agric. Food Chem., 68, 10081-10087.
Organisms: Citrus reticulata, Citrus unshiu
Protein: cultivar Ponkan [Citrus reticulata]; cultivar Satsuma mandarin [Citrus unshiu]
Natural substrates and products: ATP + citrate + CoA -> ADP + phosphate + acetyl-CoA + oxaloacetate [Citrus reticulata, Citrus unshiu]
Expression: up-regulated (CitERF6 trans-activates the promoter of enzyme subunit CitAclalpha1. In the presence of CitERF6, CitAclalpha1 promoter activity is significantly enhanced, with approximately 2.6fold induction) [Citrus reticulata, Citrus unshiu]
Source tissue: fruit [Citrus reticulata, Citrus unshiu]; leaf [Citrus reticulata, Citrus unshiu]
Cloning: expressed in Nicotiana benthamiana leaves [Citrus reticulata, Citrus unshiu]
Purification: Ni-NTA resin column chromatography [Citrus reticulata, Citrus unshiu]
Names used: ACL [Citrus reticulata, Citrus unshiu]; ATP-citrate lyase [Citrus reticulata, Citrus unshiu]; CitAclalpha1 (ATP-citrate lyase subunit alpha) [Citrus reticulata, Citrus unshiu]

Wei, X.; Schultz, K.; Pepper, H.L.; Megill, E.; Vogt, A.; Snyder, N.W.; Marmorstein, R. Allosteric role of the citrate synthase homology domain of ATP citrate lyase (2023), Nat. Commun., 14, 2247.
Organisms: Homo sapiens
Protein: ACLY (P53396)
Natural substrates and products: oxaloacetate + acetyl-CoA + ADP + phosphate -> citrate + ATP + CoA
Metals and ions: Mg2+ (5 mM used in assay conditions)
Variants: D1026A (inactive mutant within the enzyme's citrate synthase homology domain. The mutant traps a (3S)-citryl-CoA intermediate in the acyl-CoA synthetase homology domain in a configuration that is incompatible with the formation of acetyl- CoA, is able to convert acetyl-CoA and oxaloacetate to (3S)-citryl-CoA in the acyl-CoA synthetase homology domain, and can load CoA and unload acetyl-CoA in the citrate synthase homology module)
Cloning: expressed in Escherichia coli BL21(DE3) cells
Purification: cobalt chelating resin chromatography and gel filtration
Names used: ACLY; CSH (citrate synthase homology domain of ATP citrate lyase)